SBML model, repository biomodels-net/path2models: Apoptosis

Organism: Homo sapiens
Annotated as: KEGG hsa04210, GO:0006915

Model of “Apoptosis” in “Homo sapiens (human)”
Apoptosis is a genetically controlled mechanisms of cell death involved in the regulation of tissue homeostasis. The 2 major pathways of apoptosis are the extrinsic (Fas and other TNFR superfamily members and ligands) and the intrinsic (mitochondria-associated) pathways, both of which are found in the cytoplasm. The extrinsic pathway is triggered by death receptor engagement, which initiates a signaling cascade mediated by caspase-8 activation. Caspase-8 both feeds directly into caspase-3 activation and stimulates the release of cytochrome c by the mitochondria. Caspase-3 activation leads to the degradation of cellular proteins necessary to maintain cell survival and integrity. The intrinsic pathway occurs when various apoptotic stimuli trigger the release of cytochrome c from the mitochondria (independently of caspase-8 activation). Cytochrome c interacts with Apaf-1 and caspase-9 to promote the activation of caspase-3. Recent studies point to the ER as a third subcellular compartment implicated in apoptotic execution. Alterations in Ca2+ homeostasis and accumulation of misfolded proteins in the ER cause ER stress. Prolonged ER stress can result in the activation of BAD and/or caspase-12, and execute apoptosis.
Original Entry
KGML comment: “Creation date: May 13, 2010 14:30:58 +0900 (GMT+09:00)”
KGML version was: 0.71
This file has been generated by KEGGtranslator version 2.0.0

Compartments: Apoptosis (size 1)

Species
- p53 signaling pathway: symbol p53_signaling_pathway; initial 1; KEGG hsa04115. Original Kegg Entry p53 signaling pathway - Homo sapiens (human)
- Cytokine-cytokine receptor interaction: symbol Cytokinecytokine_receptor_interaction; initial 1; KEGG hsa04060. Original Kegg Entry Cytokine-cytokine receptor interaction - Homo sapiens (human)
- CHP2: initial 1; KEGG hsa:11261; KEGG hsa:5530; KEGG hsa:5532; KEGG hsa:5533; KEGG hsa:5534; KEGG hsa:5535; KEGG hsa:63928; GeneID 11261. Original Kegg Entry Description for “CHP, SLC9A1BP”: calcium binding protein P22 Description for “PPP3CA, CALN, CALNA, CALNA1, CCN1, CNA1, PPP2B”: protein phosphatase 3, catalytic subunit, alpha isozyme (EC:3.1.3.16) Description for “PPP3CB, CALNA2, CALNB, CNA2, PP2Bbeta”: protein phosphatase 3, catalytic subunit, beta isozyme (EC:3.1.3.16) Description for “PPP3CC, CALNA3, CNA3, PP2Bgamma”: protein phosphatase 3, catalytic subunit, gamma isozyme (EC:3.1.3.16) Description for “PPP3R1, CALNB1, CNB, CNB1”: protein phosphatase 3, regulatory subunit B, alpha (EC:3.1.3.16) Description for “PPP3R2, P
- BAX: initial 1; KEGG hsa:581; GeneID 581; OMIM:600040; Ensembl ENSG00000087088; UniProt Q07812 BAX; hgnc HGNC:959. Original Kegg Entry Description for “BAX, BCL2L4”: BCL2-associated X protein
- BCL2L1: initial 1; KEGG hsa:598; GeneID 598; OMIM:600039; Ensembl ENSG00000171552; UniProt Q07817 BCL2L1; UniProt Q5TE63; hgnc HGNC:992. Original Kegg Entry Description for “BCL2L1, BCL-XL/S, BCL2L, BCLX, BCLXL, BCLXS, Bcl-X, DKFZp781P2092, bcl-xL, bcl-xS”: BCL2-like 1
- DFFA: initial 1; KEGG hsa:1676; GeneID 1676; OMIM:601882; Ensembl ENSG00000160049; UniProt O00273 DFFA; UniProt Q5T6G6 DFFA; hgnc HGNC:2772. Original Kegg Entry Description for “DFFA, DFF-45, DFF1, ICAD”: DNA fragmentation factor, 45kDa, alpha polypeptide
- BCL2: initial 1; KEGG hsa:596; GeneID 596; OMIM:151430; Ensembl ENSG00000171791; UniProt P10415 BCL2; UniProt C9JHD5 BCL2; hgnc HGNC:990. Original Kegg Entry Description for “BCL2, Bcl-2”: B-cell CLL/lymphoma 2
- ATM: initial 1; KEGG hsa:472; GeneID 472; OMIM:607585; Ensembl ENSG00000149311; UniProt Q13315 ATM; hgnc HGNC:795; EC 2.7.11.1. Original Kegg Entry Description for “ATM, AT1, ATA, ATC, ATD, ATDC, ATE, DKFZp781A0353, MGC74674, TEL1, TELO1”: ataxia telangiectasia mutated (EC:2.7.11.1)
- TP53: initial 1; KEGG hsa:7157; GeneID 7157; OMIM:191170; Ensembl ENSG00000141510; UniProt P04637 TP53; UniProt Q53GA5; hgnc HGNC:11998. Original Kegg Entry Description for “TP53, FLJ92943, LFS1, P53, TRP53”: tumor protein p53
- ENDOG: initial 1; KEGG hsa:2021; GeneID 2021; OMIM:600440; Ensembl ENSG00000167136; UniProt Q14249 ENDOG; UniProt E5KNL5; hgnc HGNC:3346. Original Kegg Entry Description for “ENDOG, FLJ27463”: endonuclease G
- AIFM1: initial 1; KEGG hsa:9131; GeneID 9131; OMIM:300169; Ensembl ENSG00000156709; UniProt O95831 AIFM1; UniProt Q2QKE4 AIFM1; UniProt Q1L6K6 AIFM1; hgnc HGNC:8768. Original Kegg Entry Description for “AIFM1, AIF, COXPD6, MGC111425, PDCD8”: apoptosis-inducing factor, mitochondrion-associated, 1
- CASP3: initial 1; KEGG hsa:836; GeneID 836; OMIM:600636; Ensembl ENSG00000164305; UniProt P42574 CASP3; hgnc HGNC:1504; EC 3.4.22.56. Original Kegg Entry Description for “CASP3, CPP32, CPP32B, SCA-1”: caspase 3, apoptosis-related cysteine peptidase (EC:3.4.22.56)
- XIAP: initial 1; KEGG hsa:329; KEGG hsa:330; KEGG hsa:331; GeneID 329; GeneID 330; GeneID 331; OMIM:601712; OMIM:601721. Original Kegg Entry Description for “BIRC2, API1, HIAP2, Hiap-2, MIHB, RNF48, c-IAP1, cIAP1”: baculoviral IAP repeat containing 2 Description for “BIRC3, AIP1, API2, CIAP2, HAIP1, HIAP1, MALT2, MIHC, RNF49, c-IAP2”: baculoviral IAP repeat containing 3 Description for “XIAP, API3, BIRC4, FLJ26913, IAP-3, ILP1, MIHA, XLP2, hIAP-3, hIAP3”: X-linked inhibitor of apoptosis
- DFFB: initial 1; KEGG hsa:1677; GeneID 1677; OMIM:601883; Ensembl ENSG00000169598; UniProt O76075 DFFB; UniProt Q96P73; hgnc HGNC:2773; EC 3.-.-.-. Original Kegg Entry Description for “DFFB, CAD, CPAN, DFF-40, DFF2, DFF40”: DNA fragmentation factor, 40kDa, beta polypeptide (caspase-activated DNase)
- CASP12: initial 1; KEGG K04741; GeneID 466766; GeneID 724039; GeneID 12364; GeneID 156117; GeneID 479458; GeneID 100465168; GeneID 100069290. Original Kegg Entry Description for “CASP12”: caspase 12 [EC:3.4.22.-]
- CASP9: initial 1; KEGG hsa:842; GeneID 842; OMIM:602234; Ensembl ENSG00000132906; UniProt P55211 CASP9; UniProt Q59GG2; UniProt B4E1A3 CASP9; hgnc HGNC:1511. Original Kegg Entry Description for “CASP9, APAF-3, APAF3, CASPASE-9c, ICE-LAP6, MCH6”: caspase 9, apoptosis-related cysteine peptidase (EC:3.4.22.62)
- CASP7: initial 1; KEGG hsa:840; GeneID 840; OMIM:601761; Ensembl ENSG00000165806; UniProt P55210 CASP7; hgnc HGNC:1508; EC 3.4.22.60. Original Kegg Entry Description for “CASP7, CMH-1, ICE-LAP3, MCH3”: caspase 7, apoptosis-related cysteine peptidase (EC:3.4.22.60)
- BAD: initial 1; KEGG hsa:572; GeneID 572; OMIM:603167; Ensembl ENSG00000002330; UniProt Q92934 BAD; UniProt Q6FH21 BAD; hgnc HGNC:936. Original Kegg Entry Description for “BAD, BBC2, BCL2L8”: BCL2-associated agonist of cell death
- RELA: initial 1; KEGG hsa:4790; KEGG hsa:5970; GeneID 4790; GeneID 5970; OMIM:164011; OMIM:164014; Ensembl ENSG00000109320; Ensembl ENSG00000173039. Original Kegg Entry Description for “NFKB1, DKFZp686C01211, EBP-1, KBF1, MGC54151, NF-kappa-B, NF-kappaB, NFKB-p105, NFKB-p50, NFkappaB, p105, p50”: nuclear factor of kappa light polypeptide gene enhancer in B-cells 1 Description for “RELA, MGC131774, NFKB3, p65”: v-rel reticuloendotheliosis viral oncogene homolog A (avian)
- CASP6: initial 1; KEGG hsa:839; GeneID 839; OMIM:601532; Ensembl ENSG00000138794; UniProt P55212 CASP6; hgnc HGNC:1507; EC 3.4.22.59. Original Kegg Entry Description for “CASP6, MCH2”: caspase 6, apoptosis-related cysteine peptidase (EC:3.4.22.59)
- PRK: initial 1; KEGG hsa:5566; KEGG hsa:5567; KEGG hsa:5568; KEGG hsa:5573; KEGG hsa:5575; KEGG hsa:5576; KEGG hsa:5577; KEGG hsa:5613. Original Kegg Entry Description for “PRKACA, MGC102831, MGC48865, PKACA”: protein kinase, cAMP-dependent, catalytic, alpha (EC:2.7.11.11) Description for “PRKACB, DKFZp781I2452, MGC41879, MGC9320, PKACB”: protein kinase, cAMP-dependent, catalytic, beta (EC:2.7.11.11) Description for “PRKACG, KAPG, PKACg”: protein kinase, cAMP-dependent, catalytic, gamma (EC:2.7.11.11) Description for “PRKAR1A, ADOHR, CAR, CNC, CNC1, DKFZp779L0468, MGC17251, PKR1, PPNAD1, PRKAR1, TSE1”: protein kinase, cAMP-dependent, regulatory, type I, alpha (tissue specific extinguisher 1) (EC:2.7.11.1) Description for “PRKA
- NFKBIA: initial 1; KEGG hsa:4792; GeneID 4792; OMIM:164008; Ensembl ENSG00000100906; UniProt P25963 NFKBIA; hgnc HGNC:7797. Original Kegg Entry Description for “NFKBIA, IKBA, MAD-3, NFKBI”: nuclear factor of kappa light polypeptide gene enhancer in B-cells inhibitor, alpha
- APAF1: initial 1; KEGG hsa:317; GeneID 317; OMIM:602233; Ensembl ENSG00000120868; UniProt O14727 APAF1; hgnc HGNC:576. Original Kegg Entry Description for “APAF1, APAF-1, CED4, DKFZp781B1145”: apoptotic peptidase activating factor 1
- CYCS: initial 1; KEGG hsa:54205; GeneID 54205; OMIM:123970; Ensembl ENSG00000172115; UniProt P99999 CYCS; hgnc HGNC:19986. Original Kegg Entry Description for “CYCS, CYC, HCS, THC4”: cytochrome c, somatic
- BCL2: symbol BCL2_1; initial 1; KEGG hsa:596; KEGG hsa:598; GeneID 596; GeneID 598; OMIM:151430; OMIM:600039; Ensembl ENSG00000171791; Ensembl ENSG00000171552. Original Kegg Entry Description for “BCL2, Bcl-2”: B-cell CLL/lymphoma 2 Description for “BCL2L1, BCL-XL/S, BCL2L, BCLX, BCLXL, BCLXS, Bcl-X, DKFZp781P2092, bcl-xL, bcl-xS”: BCL2-like 1
- BID: initial 1; KEGG hsa:637; GeneID 637; OMIM:601997; Ensembl ENSG00000015475; UniProt P55957 BID; UniProt A8ASI8; UniProt B2ZP79; hgnc HGNC:1050. Original Kegg Entry Description for “BID, FP497, MGC15319, MGC42355”: BH3 interacting domain death agonist
- CASP8: initial 1; KEGG hsa:841; GeneID 841; OMIM:601763; Ensembl ENSG00000064012; UniProt Q14790 CASP8; hgnc HGNC:1509; EC 3.4.22.61. Original Kegg Entry Description for “CASP8, ALPS2B, CAP4, Casp-8, FLICE, FLJ17672, MACH, MCH5, MGC78473”: caspase 8, apoptosis-related cysteine peptidase (EC:3.4.22.61)
- CASP10: initial 1; KEGG hsa:843; GeneID 843; OMIM:601762; Ensembl ENSG00000003400; UniProt Q92851 CASP10; hgnc HGNC:1500; EC 3.4.22.63. Original Kegg Entry Description for “CASP10, ALPS2, FLICE2, MCH4”: caspase 10, apoptosis-related cysteine peptidase (EC:3.4.22.63)
- CAPN: initial 1; KEGG hsa:823; KEGG hsa:824; GeneID 823; GeneID 824; OMIM:114220; OMIM:114230; Ensembl ENSG00000014216; Ensembl ENSG00000162909. Original Kegg Entry Description for “CAPN1, CANP, CANP1, CANPL1, muCANP, muCL”: calpain 1, (mu/I) large subunit (EC:3.4.22.52) Description for “CAPN2, CANP2, CANPL2, CANPml, FLJ39928, mCANP”: calpain 2, (m/II) large subunit (EC:3.4.22.53)
- AKT: initial 1; KEGG hsa:10000; KEGG hsa:207; KEGG hsa:208; GeneID 10000; GeneID 207; GeneID 208; OMIM:611223; OMIM:164730. Original Kegg Entry Description for “AKT3, DKFZp434N0250, PKB-GAMMA, PKBG, PRKBG, RAC-PK-gamma, RAC-gamma, STK-2”: v-akt murine thymoma viral oncogene homolog 3 (protein kinase B, gamma) (EC:2.7.11.1) Description for “AKT1, AKT, MGC99656, PKB, PKB-ALPHA, PRKBA, RAC, RAC-ALPHA”: v-akt murine thymoma viral oncogene homolog 1 (EC:2.7.11.1) Description for “AKT2, PKBB, PKBBETA, PRKBB, RAC-BETA”: v-akt murine thymoma viral oncogene homolog 2 (EC:2.7.11.1)
- MAP3K14: initial 1; KEGG hsa:9020; GeneID 9020; OMIM:604655; Ensembl ENSG00000006062; UniProt Q99558 MAP3K14; hgnc HGNC:6853; EC 2.7.11.25. Original Kegg Entry Description for “MAP3K14, FTDCR1B, HS, HSNIK, NIK”: mitogen-activated protein kinase kinase kinase 14 (EC:2.7.11.25)
- IKBKG: initial 1; KEGG hsa:1147; KEGG hsa:3551; KEGG hsa:8517; GeneID 1147; GeneID 3551; GeneID 8517; OMIM:600664; OMIM:603258. Original Kegg Entry Description for “CHUK, IKBKA, IKK-alpha, IKK1, IKKA, NFKBIKA, TCF16”: conserved helix-loop-helix ubiquitous kinase (EC:2.7.11.10) Description for “IKBKB, FLJ33771, FLJ36218, FLJ38368, FLJ40509, IKK-beta, IKK2, IKKB, MGC131801, NFKBIKB”: inhibitor of kappa light polypeptide gene enhancer in B-cells, kinase beta (EC:2.7.11.10) Description for “IKBKG, AMCBX1, FIP-3, FIP3, Fip3p, IKK-gamma, IP, IP1, IP2, IPD2, NEMO”: inhibitor of kappa light polypeptide gene enhancer in B-cells, kinase gamma
- CFLAR: initial 1; KEGG hsa:8837; GeneID 8837; OMIM:603599; Ensembl ENSG00000003402; UniProt O15519 CFLAR; UniProt B4DJE0 CFLAR; UniProt B4E361; hgnc HGNC:1876. Original Kegg Entry Description for “CFLAR, CASH, CASP8AP1, CLARP, Casper, FLAME, FLAME-1, FLAME1, FLIP, I-FLICE, MRIT, c-FLIP, c-FLIPL, c-FLIPR, c-FLIPS”: CASP8 and FADD-like apoptosis regulator
- PIK3: initial 1; KEGG hsa:23533; KEGG hsa:5290; KEGG hsa:5291; KEGG hsa:5293; KEGG hsa:5294; KEGG hsa:5295; KEGG hsa:5296; KEGG hsa:8503. Original Kegg Entry Description for “PIK3R5, F730038I15Rik, FOAP-2, P101-PI3K, p101”: phosphoinositide-3-kinase, regulatory subunit 5 Description for “PIK3CA, MGC142161, MGC142163, PI3K, p110-alpha”: phosphoinositide-3-kinase, catalytic, alpha polypeptide (EC:2.7.1.153) Description for “PIK3CB, DKFZp779K1237, MGC133043, P110BETA, PI3K, PI3KBETA, PIK3C1”: phosphoinositide-3-kinase, catalytic, beta polypeptide (EC:2.7.1.153) Description for “PIK3CD, P110DELTA, PI3K, p110D”: phosphoinositide-3-kinase, catalytic, delta polypeptide (EC:2.7.1.153) Description for “PIK3CG, PI3CG, PI3K, PI3Kgamma, PIK
- IRAK: initial 1; KEGG hsa:11213; KEGG hsa:3654; KEGG hsa:3656; KEGG hsa:51135; GeneID 11213; GeneID 3654; GeneID 3656; GeneID 51135. Original Kegg Entry Description for “IRAK3, ASRT5, FLJ13601, IRAKM”: interleukin-1 receptor-associated kinase 3 (EC:2.7.11.1) Description for “IRAK1, IRAK, pelle”: interleukin-1 receptor-associated kinase 1 (EC:2.7.11.1) Description for “IRAK2, IRAK-2, MGC150550”: interleukin-1 receptor-associated kinase 2 Description for “IRAK4, IPD1, IRAK-4, NY-REN-64, REN64”: interleukin-1 receptor-associated kinase 4 (EC:2.7.11.1)
- MYD88: initial 1; KEGG hsa:4615; GeneID 4615; OMIM:602170; Ensembl ENSG00000172936; UniProt Q99836 MYD88; UniProt B4DQ60 MYD88; UniProt B4DQ72 MYD88; hgnc HGNC:7562. Original Kegg Entry Description for “MYD88, MYD88D”: myeloid differentiation primary response gene (88)
- FADD: initial 1; KEGG hsa:8772; GeneID 8772; OMIM:602457; Ensembl ENSG00000168040; UniProt Q13158 FADD; hgnc HGNC:3573. Original Kegg Entry Description for “FADD, MGC8528, MORT1”: Fas (TNFRSF6)-associated via death domain
- TRADD: initial 1; KEGG hsa:8717; GeneID 8717; OMIM:603500; Ensembl ENSG00000102871; UniProt Q15628 TRADD; hgnc HGNC:12030. Original Kegg Entry Description for “TRADD, Hs.89862, MGC11078”: TNFRSF1A-associated via death domain
- TRAF2: initial 1; KEGG hsa:7186; GeneID 7186; OMIM:601895; Ensembl ENSG00000127191; UniProt Q12933 TRAF2; hgnc HGNC:12032. Original Kegg Entry Description for “TRAF2, MGC:45012, TRAP, TRAP3”: TNF receptor-associated factor 2
- RIPK1: initial 1; KEGG hsa:8737; GeneID 8737; OMIM:603453; Ensembl ENSG00000137275; UniProt Q13546 RIPK1; hgnc HGNC:10019; EC 2.7.11.1. Original Kegg Entry Description for “RIPK1, FLJ39204, RIP, RIP1”: receptor (TNFRSF)-interacting serine-threonine kinase 1 (EC:2.7.11.1)
- CSF2RB: initial 1; KEGG hsa:1439; KEGG hsa:3563; GeneID 1439; GeneID 3563; OMIM:138981; OMIM:308385; OMIM:430000; Ensembl ENSG00000100368. Original Kegg Entry Description for “CSF2RB, CD131, CDw131, IL3RB, IL5RB”: colony stimulating factor 2 receptor, beta, low-affinity (granulocyte-macrophage) Description for “IL3RA, CD123, IL3R, IL3RAY, IL3RX, IL3RY, MGC34174, hIL-3Ra”: interleukin 3 receptor, alpha (low affinity)
- NTRK1: initial 1; KEGG hsa:4914; GeneID 4914; OMIM:191315; Ensembl ENSG00000198400; UniProt P04629 NTRK1; UniProt A6NF12; hgnc HGNC:8031; EC 2.7.10.1. Original Kegg Entry Description for “NTRK1, DKFZp781I14186, MTC, TRK, TRK1, TRKA, Trk-A, p140-TrkA”: neurotrophic tyrosine kinase, receptor, type 1 (EC:2.7.10.1)
- IL1R: initial 1; KEGG hsa:3554; KEGG hsa:3556; GeneID 3554; GeneID 3556; OMIM:147810; OMIM:602626; Ensembl ENSG00000115594; Ensembl ENSG00000196083. Original Kegg Entry Description for “IL1R1, CD121A, D2S1473, IL-1R-alpha, IL1R, IL1RA, P80”: interleukin 1 receptor, type I Description for “IL1RAP, C3orf13, FLJ37788, IL-1RAcP, IL1R3”: interleukin 1 receptor accessory protein
- TNFRSF1A: initial 1; KEGG hsa:7132; GeneID 7132; OMIM:191190; Ensembl ENSG00000067182; UniProt P19438 TNFRSF1A; hgnc HGNC:11916. Original Kegg Entry Description for “TNFRSF1A, CD120a, FPF, MGC19588, TBP1, TNF-R, TNF-R-I, TNF-R55, TNFAR, TNFR1, TNFR55, TNFR60, p55, p55-R, p60”: tumor necrosis factor receptor superfamily, member 1A
- TNFRSF10: initial 1; KEGG hsa:8793; KEGG hsa:8794; KEGG hsa:8795; KEGG hsa:8797; GeneID 8793; GeneID 8794; GeneID 8795; GeneID 8797. Original Kegg Entry Description for “TNFRSF10D, CD264, DCR2, TRAIL-R4, TRAILR4, TRUNDD”: tumor necrosis factor receptor superfamily, member 10d, decoy with truncated death domain Description for “TNFRSF10C, CD263, DCR1, DCR1-TNFR, LIT, MGC149501, MGC149502, TRAIL-R3, TRAILR3, TRID”: tumor necrosis factor receptor superfamily, member 10c, decoy without an intracellular domain Description for “TNFRSF10B, CD262, DR5, KILLER, KILLER/DR5, TRAIL-R2, TRAILR2, TRICK2, TRICK2A, TRICK2B, TRICKB, ZTNFR9”: tumor necrosis factor receptor superfamily, member 10b Description for “TNFRSF10A, APO2, CD261, DR4,
- FAS: initial 1; KEGG hsa:355; GeneID 355; OMIM:134637; Ensembl ENSG00000026103; UniProt P25445 FAS; UniProt Q5T9P3 FAS; hgnc HGNC:11920. Original Kegg Entry Description for “FAS, ALPS1A, APO-1, APT1, CD95, FAS1, FASTM, TNFRSF6”: Fas (TNF receptor superfamily, member 6)
- IL3: initial 1; KEGG hsa:3562; GeneID 3562; OMIM:147740; Ensembl ENSG00000164399; UniProt P08700 IL3; hgnc HGNC:6011. Original Kegg Entry Description for “IL3, IL-3, MCGF, MGC79398, MGC79399, MULTI-CSF”: interleukin 3 (colony-stimulating factor, multiple)
- NGF: initial 1; KEGG hsa:4803; GeneID 4803; OMIM:162030; Ensembl ENSG00000134259; UniProt P01138 NGF; hgnc HGNC:7808. Original Kegg Entry Description for “NGF, Beta-NGF, HSAN5, MGC161426, MGC161428, NGFB”: nerve growth factor (beta polypeptide)
- IL1: initial 1; KEGG hsa:3552; KEGG hsa:3553; GeneID 3552; GeneID 3553; OMIM:147760; OMIM:147720; Ensembl ENSG00000115008; Ensembl ENSG00000125538. Original Kegg Entry Description for “IL1A, IL-1A, IL1, IL1-ALPHA, IL1F1”: interleukin 1, alpha Description for “IL1B, IL-1, IL1-BETA, IL1F2”: interleukin 1, beta
- TNF: initial 1; KEGG hsa:7124; GeneID 7124; OMIM:191160; Ensembl ENSG00000232810; UniProt P01375 TNF; UniProt C1K3N5; UniProt Q5STB3; hgnc HGNC:11892. Original Kegg Entry Description for “TNF, DIF, TNF-alpha, TNFA, TNFSF2”: tumor necrosis factor
- Cell cycle: symbol Cell_cycle; initial 1; KEGG hsa04110; GO:0000278. Original Kegg Entry Cell cycle - Homo sapiens (human)
- TNFSF10: initial 1; KEGG hsa:8743; GeneID 8743; OMIM:603598; Ensembl ENSG00000121858; UniProt P50591 TNFSF10; UniProt A1Y9B3 TNFSF10; UniProt Q6IBA9; hgnc HGNC:11925. Original Kegg Entry Description for “TNFSF10, APO2L, Apo-2L, CD253, TL2, TRAIL”: tumor necrosis factor (ligand) superfamily, member 10
- FASLG: initial 1; KEGG hsa:356; GeneID 356; OMIM:134638; Ensembl ENSG00000117560; UniProt P48023 FASLG; UniProt Q53ZZ1; hgnc HGNC:11936. Original Kegg Entry Description for “FASLG, APT1LG1, CD178, CD95-L, CD95L, FASL, TNFSF6”: Fas ligand (TNF superfamily, member 6)
- undefined: initial 1; KEGG hsa:8772; KEGG hsa:8717. Original Kegg Entry This species is a group, consisting of 2 components: FADD TRADD
- FASLG: symbol qual_FASLG
- FAS: symbol qual_FAS
- TNFSF10: symbol qual_TNFSF10
- TNFRSF10: symbol qual_TNFRSF10
- TNF: symbol qual_TNF
- TNFRSF1A: symbol qual_TNFRSF1A
- IL1: symbol qual_IL1
- IL1R: symbol qual_IL1R
- NGF: symbol qual_NGF
- NTRK1: symbol qual_NTRK1
- IL3: symbol qual_IL3
- CSF2RB: symbol qual_CSF2RB
- FADD: symbol qual_FADD
- undefined: symbol qual_undefined
- CASP10: symbol qual_CASP10
- CASP8: symbol qual_CASP8
- CASP3: symbol qual_CASP3
- CASP7: symbol qual_CASP7
- RIPK1: symbol qual_RIPK1
- MAP3K14: symbol qual_MAP3K14
- TRAF2: symbol qual_TRAF2
- CASP9: symbol qual_CASP9
- CYCS: symbol qual_CYCS
- APAF1: symbol qual_APAF1
- CASP6: symbol qual_CASP6
- DFFA: symbol qual_DFFA
- IKBKG: symbol qual_IKBKG
- NFKBIA: symbol qual_NFKBIA
- AKT: symbol qual_AKT
- BAD: symbol qual_BAD
- PRK: symbol qual_PRK
- CHP2: symbol qual_CHP2
- RELA: symbol qual_RELA
- XIAP: symbol qual_XIAP
- BCL2L1: symbol qual_BCL2L1
- BCL2: symbol qual_BCL2
- DFFB: symbol qual_DFFB
- PIK3: symbol qual_PIK3
- IRAK: symbol qual_IRAK
- BID: symbol qual_BID
- TP53: symbol qual_TP53
- BAX: symbol qual_BAX
- CFLAR: symbol qual_CFLAR
- ATM: symbol qual_ATM

Logical rules
- FAS (qual_FAS): 
   inputs: FASLG (qual_FASLG) (activates)
- TNFRSF10 (qual_TNFRSF10): 
   inputs: TNFSF10 (qual_TNFSF10) (activates)
- TNFRSF1A (qual_TNFRSF1A): 
   inputs: TNF (qual_TNF) (activates)
- IL1R (qual_IL1R): 
   inputs: IL1 (qual_IL1) (activates)
- NTRK1 (qual_NTRK1): 
   inputs: NGF (qual_NGF) (activates)
- CSF2RB (qual_CSF2RB): 
   inputs: IL3 (qual_IL3) (activates)
- FADD (qual_FADD): 
   inputs: FAS (qual_FAS) (activates)
- FADD (qual_FADD): 
   inputs: TNFRSF10 (qual_TNFRSF10) (activates)
- undefined (qual_undefined): 
   inputs: TNFRSF1A (qual_TNFRSF1A) (activates)
- undefined (qual_undefined): 
   inputs: TNFRSF1A (qual_TNFRSF1A) (activates)
- undefined (qual_undefined): 
   inputs: IL1R (qual_IL1R) (activates)
- undefined (qual_undefined): 
   inputs: IL1R (qual_IL1R) (activates)
- CASP10 (qual_CASP10): 
   inputs: FADD (qual_FADD) (activates)
- CASP8 (qual_CASP8): 
   inputs: FADD (qual_FADD) (activates)
- CASP3 (qual_CASP3): 
   inputs: CASP10 (qual_CASP10) (activates)
- CASP3 (qual_CASP3): 
   inputs: CASP8 (qual_CASP8) (activates)
- CASP7 (qual_CASP7): 
   inputs: CASP8 (qual_CASP8) (activates)
- CASP10 (qual_CASP10): 
   inputs: FADD (qual_FADD) (activates)
- CASP8 (qual_CASP8): 
   inputs: FADD (qual_FADD) (activates)
- MAP3K14 (qual_MAP3K14): 
   inputs: RIPK1 (qual_RIPK1) (activates)
- MAP3K14 (qual_MAP3K14): 
   inputs: TRAF2 (qual_TRAF2) (activates)
- CASP10 (qual_CASP10): 
   inputs: FADD (qual_FADD) (activates)
- CASP8 (qual_CASP8): 
   inputs: FADD (qual_FADD) (activates)
- CASP7 (qual_CASP7): 
   inputs: CASP9 (qual_CASP9) (activates)
- CASP3 (qual_CASP3): 
   inputs: CASP9 (qual_CASP9) (activates)
- CASP9 (qual_CASP9): 
   inputs: CYCS (qual_CYCS) (activates)
- CASP9 (qual_CASP9): 
   inputs: APAF1 (qual_APAF1) (activates)
- CASP6 (qual_CASP6): 
   inputs: CASP3 (qual_CASP3) (activates)
- DFFA (qual_DFFA): 
   inputs: CASP3 (qual_CASP3) (activates)
- DFFA (qual_DFFA): 
   inputs: CASP7 (qual_CASP7) (activates)
- IKBKG (qual_IKBKG): 
   inputs: MAP3K14 (qual_MAP3K14) (activates)
- NFKBIA (qual_NFKBIA): 
   inputs: IKBKG (qual_IKBKG) (activates)
- IKBKG (qual_IKBKG): 
   inputs: AKT (qual_AKT) (activates)
- BAD (qual_BAD): 
   inputs: AKT (qual_AKT) (dual effect)
- BAD (qual_BAD): 
   inputs: PRK (qual_PRK) (dual effect)
- BAD (qual_BAD): 
   inputs: CHP2 (qual_CHP2) (activates)
- XIAP (qual_XIAP): 
   inputs: RELA (qual_RELA) (regulates)
- BCL2L1 (qual_BCL2L1): 
   inputs: RELA (qual_RELA) (regulates)
- BCL2 (qual_BCL2): 
   inputs: RELA (qual_RELA) (regulates)
- NFKBIA (qual_NFKBIA): 
   inputs: RELA (qual_RELA) (regulates)
- DFFB (qual_DFFB): 
   inputs: DFFA (qual_DFFA) (regulates)
- PIK3 (qual_PIK3): 
   inputs: NTRK1 (qual_NTRK1) (regulates)
- PIK3 (qual_PIK3): 
   inputs: CSF2RB (qual_CSF2RB) (regulates)
- AKT (qual_AKT): 
   inputs: PIK3 (qual_PIK3) (regulates)
- MAP3K14 (qual_MAP3K14): 
   inputs: IRAK (qual_IRAK) (regulates)
- CYCS (qual_CYCS): 
   inputs: BID (qual_BID) (regulates)
- CASP6 (qual_CASP6): 
   inputs: XIAP (qual_XIAP) (dual effect)
- CASP3 (qual_CASP3): 
   inputs: XIAP (qual_XIAP) (dual effect)
- TP53 (qual_TP53): 
   inputs: BCL2 (qual_BCL2) (dual effect)
- BAX (qual_BAX): 
   inputs: CSF2RB (qual_CSF2RB) (regulates)
- FADD (qual_FADD): 
   inputs: CFLAR (qual_CFLAR) (dual effect)
- undefined (qual_undefined): 
   inputs: CFLAR (qual_CFLAR) (dual effect)
- TP53 (qual_TP53): 
   inputs: ATM (qual_ATM) (activates)
- CASP7 (qual_CASP7): 
   inputs: XIAP (qual_XIAP) (dual effect)
- CASP9 (qual_CASP9): 
   inputs: XIAP (qual_XIAP) (dual effect)
- BID (qual_BID): 
   inputs: CASP8 (qual_CASP8) (activates)